A KEGG ortholog group

Pathways:
* Olfactory transduction (map04740)

Diseases:
* Amelogenesis imperfecta (H00615)

Functional classification:
* KEGG Orthology (KO) > Brite Hierarchies > Protein families: signaling and cellular processes > Transporters
* Transporters > Solute carrier family (SLC) > SLC24: Na+/(Ca2+-K+) exchanger

This ortholog is solute carrier family 24 (sodium/potassium/calcium exchanger), member 4.
KEGG ortholog K13752
Symbol: SLC24A4, NCKX4

Genes in model organisms:
* Homo sapiens (human): SLC24A4
* Mus musculus (house mouse): Slc24a4
* Rattus norvegicus (rat): Slc24a4
* Danio rerio (zebrafish): slc24a4b, slc24a4a

Cross-references:
* GO: 0008273
* TC: 2.A.19.4.5

References:
* Lytton J. Na+/Ca2+ exchangers: three mammalian gene families control Ca2+ transport. Biochem J 406:365-82 (2007) doi:10.1042/BJ20070619
